# IFNL3
Organism: Homo sapiens
Identifier: Q8IZI9
Protein name: Interferon lambda-3

Regulation collected from pathway and interaction resources:
IRF1 (Interferon regulatory factor 1) induces transcription of IFNL3 [CytReg, ExTRI; PMID 10200596, 17785777]
IRF3 (Interferon regulatory factor 3) induces transcription of IFNL3 [CytReg, ExTRI; PMID 10200596, 17785777]
NFKB1 complex induces transcription of IFNL3 [CytReg, ExTRI; PMID 17785777, 24385435]
NFKB1+NFKB2 complex induces transcription of IFNL3 [CytReg, ExTRI; PMID 17785777, 24385435]
NFKB1+REL complex induces transcription of IFNL3 [CytReg, ExTRI; PMID 17785777, 24385435]
NFKB1+RELA complex induces transcription of IFNL3 [CytReg, ExTRI; PMID 17785777, 24385435]
NFKB1+RELB complex induces transcription of IFNL3 [CytReg, ExTRI; PMID 17785777, 24385435]
NFKB2 complex induces transcription of IFNL3 [CytReg, ExTRI; PMID 17785777, 24385435]
NFKB2+REL complex induces transcription of IFNL3 [CytReg, ExTRI; PMID 17785777, 24385435]
NFKB2+RELA complex induces transcription of IFNL3 [CytReg, ExTRI; PMID 17785777, 24385435]
NFKB2+RELB complex induces transcription of IFNL3 [CytReg, ExTRI; PMID 17785777, 24385435]
REL complex induces transcription of IFNL3 [CytReg, ExTRI; PMID 17785777, 24385435]
RELA (Transcription factor p65) induces transcription of IFNL3 [CytReg, ExTRI; PMID 10200596, 17785777]
RELA complex induces transcription of IFNL3 [CytReg, ExTRI; PMID 17785777, 24385435]
RELA+RELB complex induces transcription of IFNL3 [CytReg, ExTRI; PMID 17785777, 24385435]
RELB complex induces transcription of IFNL3 [CytReg, ExTRI; PMID 17785777, 24385435]
REL+RELA complex induces transcription of IFNL3 [CytReg, ExTRI; PMID 17785777, 24385435]
REL+RELB complex induces transcription of IFNL3 [CytReg, ExTRI; PMID 17785777, 24385435]
ELF4 (ETS-related transcription factor Elf-4) induces transcription of IFNL3 [CytReg; PMID 24185615]
IRF7 (Interferon regulatory factor 7) induces transcription of IFNL3 [CytReg, TRRUST, DoRothEA confidence D; PMID 17785777]
IRF8 (Interferon regulatory factor 8) induces transcription of IFNL3 [CytReg; PMID 17785777]
NFKB1 (Nuclear factor NF-kappa-B p105 subunit) induces transcription of IFNL3 [CytReg; PMID 17785777]
NFKB2 (Nuclear factor NF-kappa-B p100 subunit) induces transcription of IFNL3 [CytReg; PMID 17785777]
RELB (Transcription factor RelB) induces transcription of IFNL3 [CytReg; PMID 17785777]

Intercellular roles and location: extracellular, ligand, secreted
SignaLink pathways: JAK/STAT